Reaction: H2O2 + L-Dopa <-> 2 H2O + Oxidized donor (SABIO-RK)

Armoracia rusticana: peroxidase (EC 1.11.1.7), PRXC1C (P15233), PRXC1B (P15232). Source: Stereospecificity of horseradish peroxidase (PMID 15653431).
  - H2O2 + L-Dopa => H2O + Oxidized donor